Relations of Homo sapiens NDUFB6 in Recon X, through Pathway Commons
These relations were computed from reaction records, so a cited paper may support only one of the underlying steps.

NDUFB6 catalyses a step that follows the step catalysed by ABAT [PMID 2925663, 7721088, 8155713, 8269919, 8786138, 9417993 and 1 more]; ALDH1B1 [PMID 7180843, 10453733, 11047755, 19185523, 19185524]; ALDH2 [PMID 7180843, 10453733, 11047755, 19185523, 19185524]; ALDH3A2 [PMID 7180843, 10453733, 11047755, 19185523, 19185524]; ALDH7A1 [PMID 7180843, 10453733, 11047755, 19185523, 19185524]; ALDH9A1 [PMID 7180843, 10453733, 11047755, 19185523, 19185524]; CFAP410 [PMID 340460, 2115809, 2923620, 3338458, 7180843, 8401296 and 8 more]; COQ3 [PMID 1965190, 7180843, 7380842, 10777520, 11051212, 19185523 and 1 more]; ENTPD1 [PMID 3081514, 7180843, 19185523, 19185524]; ENTPD3 [PMID 3081514, 7180843, 19185523, 19185524]; ENTPD8 [PMID 3081514, 7180843, 19185523, 19185524]; LEFTY1 [PMID 3597357, 7180843, 9214289, 19185523, 19185524]; MARK1 [PMID 340460, 2115809, 2923620, 3338458, 7180843, 8401296 and 8 more]; PFKL [PMID 340460, 2115809, 2923620, 3338458, 7180843, 8401296 and 8 more]; PFKM [PMID 340460, 2115809, 2923620, 3338458, 7180843, 8401296 and 8 more]; PFKP [PMID 340460, 2115809, 2923620, 3338458, 7180843, 8401296 and 8 more]; PYCR1 [PMID 3597357, 7180843, 9214289, 19185523, 19185524]; PYCR2 [PMID 3597357, 7180843, 9214289, 19185523, 19185524]; PYCR3 [PMID 3597357, 7180843, 9214289, 19185523, 19185524]; VNN1 [PMID 7180843, 10453733, 11047755, 19185523, 19185524]; VNN2 [PMID 7180843, 10453733, 11047755, 19185523, 19185524]; VNN3P [PMID 7180843, 10453733, 11047755, 19185523, 19185524].
NDUFB6 catalyses a step that precedes the step catalysed by ABAT [PMID 2925663, 7721088, 8155713, 8269919, 8786138, 9417993 and 1 more]; ALDH1B1 [PMID 7180843, 10453733, 11047755, 19185523, 19185524]; ALDH2 [PMID 7180843, 10453733, 11047755, 19185523, 19185524]; ALDH3A2 [PMID 7180843, 10453733, 11047755, 19185523, 19185524]; ALDH7A1 [PMID 7180843, 10453733, 11047755, 19185523, 19185524]; ALDH9A1 [PMID 7180843, 10453733, 11047755, 19185523, 19185524]; CFAP410 [PMID 340460, 2115809, 2923620, 3338458, 7180843, 8401296 and 8 more]; ENTPD1 [PMID 3081514, 7180843, 19185523, 19185524]; ENTPD3 [PMID 3081514, 7180843, 19185523, 19185524]; ENTPD8 [PMID 3081514, 7180843, 19185523, 19185524]; LEFTY1 [PMID 3597357, 7180843, 9214289, 19185523, 19185524]; MARK1 [PMID 340460, 2115809, 2923620, 3338458, 7180843, 8401296 and 8 more]; PFKL [PMID 340460, 2115809, 2923620, 3338458, 7180843, 8401296 and 8 more]; PFKM [PMID 340460, 2115809, 2923620, 3338458, 7180843, 8401296 and 8 more]; PFKP [PMID 340460, 2115809, 2923620, 3338458, 7180843, 8401296 and 8 more]; PYCR1 [PMID 3597357, 7180843, 9214289, 19185523, 19185524]; PYCR2 [PMID 3597357, 7180843, 9214289, 19185523, 19185524]; PYCR3 [PMID 3597357, 7180843, 9214289, 19185523, 19185524]; VNN1 [PMID 7180843, 10453733, 11047755, 19185523, 19185524]; VNN2 [PMID 7180843, 10453733, 11047755, 19185523, 19185524]; VNN3P [PMID 7180843, 10453733, 11047755, 19185523, 19185524].
NDUFB6 controls consumption of 4-Aminobutanoate [PMID 2925663, 8155713, 8269919, 8786138, 9417993]; 4-ammoniobutanal [PMID 2925663, 8155713, 8269919, 8786138, 9417993]; coenzyme Q10 [PMID 7180843, 9878551, 11695836, 12231006, 12837546, 14741580 and 5 more].
NDUFB6 controls production of 4-Aminobutanoate [PMID 2925663, 8155713, 8269919, 8786138, 9417993]; 4-ammoniobutanal [PMID 2925663, 8155713, 8269919, 8786138, 9417993]; ubiquinol-10 [PMID 7180843, 19185523, 19185524].
NDUFB6 is in a complex with NDUFA1 [PMID 12611891, 14681455, 16756485, 16828051, 24344204, 30030361]; NDUFA10 [PMID 12611891, 14681455, 16756485, 16828051, 24344204, 30030361]; NDUFA11 [PMID 12611891, 14681455, 16756485, 16828051, 24344204, 30030361]; NDUFA12 [PMID 12611891, 14681455, 16756485, 16828051, 24344204, 30030361]; NDUFA13 [PMID 12611891, 14681455, 16756485, 16828051, 24344204, 30030361]; NDUFA2 [PMID 12611891, 12941961, 14681455, 16756485, 16828051, 24344204 and 1 more]; NDUFA3 [PMID 12611891, 14681455, 16756485, 16828051, 24344204, 30030361]; NDUFA4 [PMID 12611891, 15317750]; NDUFA5 [PMID 12611891, 14681455, 16756485, 16828051, 24344204, 30030361]; NDUFA6 [PMID 12611891, 12941961, 14681455, 16756485, 16828051, 17557076 and 2 more]; NDUFA7 [PMID 12611891, 14681455, 16756485, 16828051, 24344204, 30030361]; NDUFA8 [PMID 12611891, 14681455, 16756485, 16828051, 24344204, 30030361]; NDUFA9 [PMID 12611891, 12941961, 14681455, 16756485, 16828051, 17557076 and 2 more]; NDUFAB1 [PMID 12611891, 14681455, 15317750, 16756485, 16828051, 24344204 and 1 more]; NDUFB1 [PMID 12611891, 14681455, 15317750, 16756485, 16828051, 24344204 and 1 more]; NDUFB10 [PMID 12611891, 14681455, 15317750, 16756485, 16828051, 24344204 and 1 more]; NDUFB2 [PMID 12611891, 14681455, 15317750, 16756485, 16828051, 24344204 and 1 more]; NDUFB3 [PMID 12611891, 14681455, 15317750, 16756485, 16828051, 24344204 and 1 more]; NDUFB4 [PMID 12611891, 14681455, 15317750, 16756485, 16828051, 24344204 and 1 more]; NDUFB5 [PMID 12611891, 14681455, 15317750, 16756485, 16828051, 24344204 and 1 more]; NDUFB7 [PMID 12611891, 14681455, 15317750, 16756485, 16828051, 24344204 and 1 more]; NDUFB8 [PMID 12611891, 14681455, 15317750, 16756485, 16828051, 24344204 and 1 more]; NDUFB9 [PMID 12611891, 14681455, 15317750, 16756485, 16828051, 24344204 and 1 more]; NDUFC1 [PMID 12611891, 14681455, 16756485, 16828051, 24344204, 30030361]; NDUFC2 [PMID 12611891, 14681455, 15317750, 16756485, 16828051, 24344204 and 1 more].
NDUFB6 is in a complex with NDUFS1 [PMID 12611891, 14681455, 16756485, 16828051, 24344204, 30030361]; NDUFS2 [PMID 12611891, 12941961, 14681455, 16756485, 16828051, 24344204 and 1 more]; NDUFS3 [PMID 12611891, 12941961, 14681455, 16756485, 16828051, 17557076 and 2 more]; NDUFS4 [PMID 12611891, 12941961, 14681455, 16756485, 16828051, 24344204 and 1 more]; NDUFS5 [PMID 12611891, 12941961, 14681455, 16756485, 16828051, 24344204 and 1 more]; NDUFS6 [PMID 12611891, 14681455, 16756485, 16828051, 24344204, 30030361]; NDUFS7 [PMID 12611891, 12941961, 14681455, 16756485, 16828051, 17557076 and 2 more]; NDUFS8 [PMID 12611891, 14681455, 16756485, 16828051, 24344204, 30030361]; NDUFV1 [PMID 12611891, 14681455, 16756485, 16828051, 24344204, 30030361]; NDUFV2 [PMID 12611891, 12941961, 14681455, 16756485, 16828051, 24344204 and 1 more]; NDUFV3 [PMID 12611891, 14681455, 16756485, 16828051, 24344204, 30030361]; TUSC3.